The Channel-forming Transmembrane Multi-block Amphiphile (CTMA) Family (TC 1.D.90)
============================================================

Transporter Classification Database family. Class 1: Channels/Pores; subclass 1.D: Non-Ribosomally Synthesized Channels.

The Channel-forming Transmembrane Multi-block Amphiphile (CTMA) Family Mechanical stress is sensed by many membrane proteins, but rarely by synthetic molecules. Nevertheless, synthetic tension-responsive transmembrane multi-block amphiphiles have been shown to form transmembrane channels (Muraoka et al. 2017). In membranes, a single-transmembrane amphiphile responds to both expanding and contracting tensions to weaken and strengthen the stacking of membrane-spanning units, respectively, and ion transport is triggered by an expanding tension to form a supramolecular channel, while little transport is observed under tensionless conditions. In contrast, a three-transmembrane amphiphile showed little spectroscopic response to tensions, likely due to weaker stacking of membrane-spanning units than the single-transmembrane amphiphile. Nevertheless, the three-transmembrane amphiphile shows ion transport by forming a unimolecular channel, even under tensionless conditions, and the ion transporting activity decreased by expanding the tension. The estimated operating force of these synthetic systems was comparable to those of mechano-sensitive proteins (Muraoka et al. 2017).